Organism: Escherichia coli str. K-12 substr. MG1655
Source: Abasy Atlas

Repressed targets (7):
- ulaD (b4196), 3-keto-L-gulonate 6-phosphate decarboxylase: strong evidence
- ulaE (b4197), L-xylulose 5-phosphate 3-epimerase: strong evidence
- ulaF (b4198), L-ribulose 5-phosphate 4-epimerase: strong evidence
- ulaG (b4192), L-ascorbate 6-phosphate lactonase: strong evidence
- ulaA (b4193), L-ascorbate PTS permease - UlaA subunit: strong evidence
- ulaB (b4194), L-ascorbate PTS permease - UlaB subunit: strong evidence
- ulaC (b4195), L-ascorbate PTS permease: strong evidence

Regulon: ulaR regulon
Regulator gene: b4191, DNA-binding transcriptional repressor UlaR
